RRN11 (SGD:S000004507)
GO-CAM causal activity model. Organism: Saccharomyces cerevisiae S288C.

Annotated activities:
- RRN11 has RNA polymerase I core promoter sequence-specific DNA binding [direct assay: PMID 18451108]
- RRN11 has TBP-class protein binding; input SPT15 [physical interaction: PMID 8702872]
- RRN11 has TBP-class protein binding [direct assay: PMID 8702872]
- RRN11 acts in nucleolar large rRNA transcription by RNA polymerase I [genetic interaction: PMID 8702872]
Other statements:
- RRN11 (located in nucleolus) [direct assay: PMID 23613772]
- RRN11 (part of RNA polymerase I core factor complex) [direct assay: PMID 8887672]